Automatic matches of the figure's words to Homo sapiens gene names (unchecked): TLR4, JAK1, TYK2, STAT1, IRF7, CXCR3

Caption: Signaling model for late-phase IP-10 induction by MRP8/14 in endotoxic mice. At the beginning of endotoxemia, MRP8/14 is released from activated neutrophils into the blood. Extracellular MRP8/14 binds to TLR4 on the surface of macrophages to induce IFNβ production and release. Then, IFNβ activates the JAK1/TYK2-STAT1 signaling pathway by binding with IFNAR, resulting in irf7 gene transcription and IRF7 protein synthesis. As a transcription factor, IRF7 promotes Ip-10 gene transcription, resulting in sustained production of IP-10 in the late phase of endotoxemia. Finally, the accumulated IP-10 attracts a large number of CXCR3+ lymphocytes to the site of infection, leading to an over-reactive inflammatory response and lung injury. MRP8/14 myeloid-related protein 8/14, IP-10 IFNγ inducible protein 10, IFNβ interferon β, JAK1 Janus kinase 1, TYK2 tyrosine kinase 2, STAT1 signal transducer and activator of transcription 1, IRF7 interferon regulatory factor-7, CXCR3 chemokine (C-X-C motif) receptor 3, IFNAR type I interferon receptor
Paper: Sustained induction of IP-10 by MRP8/14 via the IFNβ–IRF7 axis in macrophages exaggerates lung injury in endotoxemic mice. Juan Wang, et al. Burns Trauma. 2023;11(NA):tkad006. PMC10494486, F7
Pathway figure: Signaling model for late-phase IP-10 induction by MRP8/14 in endotoxic mice
